# 1-phosphatidyl-1D-myo-inositol 4-phosphate(3-)
Type: small molecule
Organism: Homo sapiens
Identifier: CHEBI:58178

Curated causal relations that act on it:
- PIP5K1C (Phosphatidylinositol 4-phosphate 5-kinase type-1 gamma) down-regulates the activity of 1-phosphatidyl-1D-myo-inositol 4-phosphate(3-) (small molecule) by chemical modification.
  Evidence (PMID 9367159; Homo sapiens): Phosphatidylinositol-4,5-bisphosphate (PtdIns-4,5-P2), a key molecule in the phosphoinositide signalling pathway, was thought to be synthesized exclusively by phosphorylation of PtdIns-4-P at the D-5 position of the inositol ring. The enzymes that produce PtdIns-4,5-P2 in vitro fall into two related subfamilies (type I and type II PtdInsP-5-OH kinases, or PIP(5)Ks) based on their enzymatic properties and sequence similarities